rubber degradation I (MetaCyc pathway; reactions matched in BKMS-react)

1. cis-1,4-Polyisoprene + n Oxygen <=> n (4Z,8Z)-4,8-Dimethyl-12-oxotrideca-4,8-dienal
   enzyme: exo-cleaving rubber dioxygenase (EC 1.13.11.85); endo-cleaving rubber dioxygenase (EC 1.13.11.87)
   note: natural substrates, generic, polymer
   ids: MetaCyc RXN-19029; BRENDA BR52345,BS445822
Gene names in square brackets are Swiss-Prot proteins with that EC number.